Chka (MGI:MGI:107760)
GO-CAM causal activity model. Organism: Mus musculus.

Annotated activities:
- Chka has choline kinase activity; occurs in liver [PMID 16861741]
- Chka has choline kinase activity [PMID 11964179, PMID 16371353]
- Chka has identical protein binding; input Chka [PMID 16371353]
- Chka acts causally upstream of or within phosphatidylcholine biosynthetic process [PMID 16371353]